Target: PTGDS
Organism: Homo sapiens
Identifier: P41222
Protein name: Prostaglandin-H2 D-isomerase

Regulation collected from pathway and interaction resources:
Signalling regulators without a cited paper, each activates PTGDS: IL1B [Wang]
Signalling regulators without a cited paper, each inhibits PTGDS: USF1 [Wang]
HES1 (Transcription factor HES-1) represses transcription of PTGDS [DoRothEA-A, ExTRI, HTRI, HTRIdb, SIGNOR, TRRUST, DoRothEA confidence A; PMID 12488457, 15743775]
NFKB1 complex induces transcription of PTGDS [ExTRI, TRRUST; PMID 12488457, 19094210]
NFKB1+NFKB2 complex induces transcription of PTGDS [ExTRI, TRRUST; PMID 12488457, 19094210]
NFKB1+REL complex induces transcription of PTGDS [ExTRI, TRRUST; PMID 12488457, 19094210]
NFKB1+RELA complex induces transcription of PTGDS [ExTRI, TRRUST; PMID 12488457, 19094210]
NFKB1+RELB complex induces transcription of PTGDS [ExTRI, TRRUST; PMID 12488457, 19094210]
NFKB2 complex induces transcription of PTGDS [ExTRI, TRRUST; PMID 12488457, 19094210]
NFKB2+REL complex induces transcription of PTGDS [ExTRI, TRRUST; PMID 12488457, 19094210]
NFKB2+RELA complex induces transcription of PTGDS [ExTRI, TRRUST; PMID 12488457, 19094210]
NFKB2+RELB complex induces transcription of PTGDS [ExTRI, TRRUST; PMID 12488457, 19094210]
REL complex induces transcription of PTGDS [ExTRI, TRRUST; PMID 12488457, 19094210]
RELA complex induces transcription of PTGDS [ExTRI, TRRUST; PMID 12488457, 19094210]
RELA+RELB complex induces transcription of PTGDS [ExTRI, TRRUST; PMID 12488457, 19094210]
RELB complex induces transcription of PTGDS [ExTRI, TRRUST; PMID 12488457, 19094210]
REL+RELA complex induces transcription of PTGDS [ExTRI, TRRUST; PMID 12488457, 19094210]
REL+RELB complex induces transcription of PTGDS [ExTRI, TRRUST; PMID 12488457, 19094210]
TFAP2B (Transcription factor AP-2-beta) induces transcription of PTGDS [DoRothEA-A, ExTRI, HTRI, HTRIdb, SIGNOR, TRRUST, DoRothEA confidence A; PMID 15743775, 17574780]
USF1 (Upstream stimulatory factor 1) activates (majority of sources) or inhibits PTGDS [DoRothEA-A, ExTRI, GEREDB, HTRI, HTRIdb, TRRUST, DoRothEA confidence A; PMID 17574780, 18817855]
NFKB1 (Nuclear factor NF-kappa-B p105 subunit) induces transcription of PTGDS [TRRUST, DoRothEA confidence D; PMID 19094210]
SREBF1 (Sterol regulatory element-binding protein 1) induces transcription of PTGDS [ExTRI, NTNU.Curated; PMID 17439953]
Binding partners, no direction known: ATXN1 [HPRD, IntAct, SPIKE; PMID 16713569, 32814053]; PTGDS [HINT, Lit-BM-17; PMID 12627223, 23526831, 25084332]; PTGFR [HPRD, SPIKE; PMID 8300593, 16713569]

Intercellular roles and location: extracellular, intracellular, ligand, receptor, secreted